Gpr37 (MGI:MGI:1313297)
GO-CAM causal activity model. Organism: Mus musculus.

Annotated activities:
- Gpr37 acts causally upstream of or within locomotion involved in locomotory behavior [PMID 15218106]
- Gpr37 acts causally upstream of or within positive regulation of dopamine metabolic process (occurs in corpus striatum) [PMID 15218106]
- Gpr37 acts causally upstream of or within dopamine biosynthetic process (occurs in corpus striatum) [PMID 15218106]
Other statements:
- Gpr37 (part of signaling receptor complex) [PMID 23382219]